Pathway: dimethylallyl diphosphate biosynthesis
Organism: Nitratidesulfovibrio vulgaris (strain DP4) (Desulfovibrio vulgaris)

Class: Isoprenoid biosynthesis

Sub-pathway: dimethylallyl diphosphate from (2E)-4-hydroxy-3-methylbutenyl diphosphate
Step 1 of 1: 4-hydroxy-3-methylbut-2-enyl diphosphate reductase, gene ispH (Dvul_2906), UniProt A1VHK1, EC 1.17.7.4
  isopentenyl diphosphate + 2 oxidized [2Fe-2S]-[ferredoxin] + H2O = (2E)-4-hydroxy-3-methylbut-2-enyl diphosphate + 2 reduced [2Fe-2S]-[ferredoxin] + 2 H(+) [RHEA:24488]
  dimethylallyl diphosphate + 2 oxidized [2Fe-2S]-[ferredoxin] + H2O = (2E)-4-hydroxy-3-methylbut-2-enyl diphosphate + 2 reduced [2Fe-2S]-[ferredoxin] + 2 H(+) [RHEA:24825]
  Cofactors: [4Fe-4S] cluster
  Function: Catalyzes the conversion of 1-hydroxy-2-methyl-2-(E)-butenyl 4-diphosphate (HMBPP) into a mixture of isopentenyl diphosphate (IPP) and dimethylallyl diphosphate (DMAPP). Acts in the terminal step of the DOXP/MEP pathway for isoprenoid precursor biosynthesis.
  Evidence for the pathway: by sequence model
